FHL3 (four and a half LIM domains 3)
Signalling relations curated in SPIKE. Organism: Homo sapiens.

- Interacts with: MED15 (IP) [PMID 16189514, 16713569]; AIMP2 (Y2H) [PMID 16189514]; LASP1 (IP) [PMID 16189514]; PHC2 (IP) [PMID 16189514, 16713569]; PAK5 (IP) [PMID 16189514]; ZBTB16 [PMID 12145280]; ADAMTSL4 (IP) [PMID 16189514]; CTBP2 (IP) [PMID 16713569]; FHL2 (IP) [PMID 11135358, 16713569]; CDC42EP1 (IP) [PMID 16189514]; TRIP6 (IP) [PMID 16189514, 16713569]; RFX6 (IP) [PMID 16189514]; SREBF2 (Y2H) [PMID 20936779]; LNX1 (IP) [PMID 16189514, 16713569]